EC 3.5.1.7: ureidosuccinase

Reaction catalysed:
- N-carbamoyl-L-aspartate + H2O + 2 H(+) = L-aspartate + NH4(+) + CO2
Class: Hydrolases (EC 3.-.-.-) > Acting on carbon-nitrogen bonds, other than peptide bonds (EC 3.5.-.-) > In linear amides (EC 3.5.1.-)
Rhea reactions: N-carbamoyl-L-aspartate + H2O + 2 H(+) = L-aspartate + NH4(+) + CO2 (RHEA:14365)
